Reaction: NAD+ + 1-Deoxy-D-mannitol <-> NADH + H+ + 1-Deoxy-D-fructose (SABIO-RK)

Ovis aries: L-iditol 2-dehydrogenase (EC 1.1.1.14), SORD (P07846). Source: Studies of 1-deoxy-D-fructose, 1-deoxy-D-glucitol, and 1-deoxy-D-minnitol as antimetabolites (PMID 135580).
  1-Deoxy-D-mannitol + NAD+ => NADH + 1-Deoxy-D-fructose + H+; tissue liver; rate law Michaelis-Menten; pH 7.4, 30 °C; Km(1-Deoxy-D-mannitol) 0.089 ± 0.012 M, concentration(NAD+) 0.0002 M